MNXR192614: digalactosyldiacylglycerol synthase

Reaction: UDP (MNXM1102128) + alpha-D-Gal-(1->4)-beta-D-Gal-(1<->1')-Cer(d18:1(4E)) (MNXM1104230) = UDP-alpha-D-galactose (MNXM1104754) + a beta-D-galactosyl-N-acylsphingosine (MNXM1105961)
Not balanced or not checked.
Compounds:
- UDP (MNXM1102128; chebi:58223), C9H11N2O12P2, charge -3, SMILES O=C1C=CN([C@@H]2O[C@H](COP(=O)([O-])OP(=O)([O-])[O-])[C@@H](O)[C@H]2O)C(=O)N1
- alpha-D-Gal-(1->4)-beta-D-Gal-(1<->1')-Cer(d18:1(4E)) (MNXM1104230; chebi:143595), C31H56NO13*, charge 0, SMILES [*]C(=O)N[C@@H](CO[C@@H]1O[C@H](CO)[C@H](O[C@H]2O[C@H](CO)[C@H](O)[C@H](O)[C@H]2O)[C@H](O)[C@H]1O)[C@H](O)/C=C/CCCCCCCCCCCCC
- UDP-alpha-D-galactose (MNXM1104754; chebi:66914), C15H22N2O17P2, charge -2, SMILES O=C1C=CN([C@@H]2O[C@H](COP(=O)([O-])OP(=O)([O-])O[C@H]3O[C@H](CO)[C@H](O)[C@H](O)[C@H]3O)[C@@H](O)[C@H]2O)C(=O)N1
- a beta-D-galactosyl-N-acylsphingosine (MNXM1105961; metacycM:A-GALACTOSYLCERAMIDE), C25H46NO8*, charge 0, SMILES [*]C(=O)N[C@@H](CO[C@@H]1O[C@H](CO)[C@H](O)[C@H](O)[C@H]1O)[C@H](O)/C=C/CCCCCCCCCCCCC
EC numbers: 2.4.1.241 (digalactosyldiacylglycerol synthase)

The same reaction in each source database:
- MetaCyc RXN-18302: UDP-alpha-D-galactose + a beta-D-galactosyl-N-acylsphingosine => a digalactosylceramide + UDP + H+
